Arhgef1 (MGI:MGI:1353510)
GO-CAM causal activity model. Organism: Mus musculus.

Annotated activities:
- Arhgef1 has protein binding; input Ccpg1 [physical interaction: PMID 17000758]